Curated chemical-gene interactions, Comparative Toxicogenomics Database
Organism: Homo sapiens

The compound binds to protein:
- ADRB1, ADRB2 (PMID 20885010)

Interactions in context:
- Acetylcysteine inhibits the reaction [[Naphthalimides co-treated with the compound] results in increased activity of CASP3 protein] (PMID 21349322)
- [Naphthalimides co-treated with the compound] results in increased activity of CASP3 protein (PMID 21349322)
- FXYD2 protein results in increased transport of the compound (PMID 11533133)
- SAT1 protein results in increased metabolism of the compound analog (PMID 21639123)
- [SMOX protein results in increased oxidation of Spermine] which results in increased abundance of the compound (PMID 23707493)
- [Naphthalimides co-treated with the compound] results in decreased expression of XIAP protein (PMID 21349322)

Effects on cell and tissue processes:
- [Isoniazid affects amine metabolic process] which results in decreased abundance of the compound, in Hep G2 Cells (PMID 40015660)
- the compound results in increased cell population proliferation, in Skin, Epithelial Cells, Cells, Cultured (PMID 7271315)
- [epigallocatechin gallate affects regulation of cellular metabolic process] which results in decreased abundance of the compound, in HT29 Cells (PMID 32512070)
- [ochratoxin A affects regulation of cellular metabolic process] which results in decreased abundance of the compound, in Kidney Tubules, Proximal, Cell Line (PMID 30559759)
- [potassium bromate affects regulation of cellular metabolic process] which results in decreased abundance of the compound, in Kidney Tubules, Proximal, Cell Line (PMID 30559759)
- [[Omeprazole results in increased susceptibility to Cisplatin] which affects spermidine metabolic process] which affects the abundance of the compound, in A549 Cells (PMID 35447140)
- [perfluorooctanoic acid affects spermidine metabolic process] which results in decreased abundance of the compound, in Neurons, Cell Line, Tumor (PMID 34029635)

Compound: Spermidine (MeSH D013095)
